Target: TMED10
Organism: Homo sapiens
Identifier: P49755
Protein name: Transmembrane emp24 domain-containing protein 10

Regulation collected from pathway and interaction resources:
- TMED5 (Transmembrane emp24 domain-containing protein 5) activates TMED10 [HINT, SIGNOR; PMID 33961781, 35271311, 19948005]
- AR (Androgen receptor) regulates transcription of TMED10 [HTRIdb; PMID 20610535]
- Binding partners, no direction known: NCSTN [HPRD, IntAct, SPIKE; PMID 16641999, 17145710]; PSENEN [HPRD, SPIKE; PMID 16641999, 17145710]; TMED2 [HINT, HPRD, IntAct, SPIKE; PMID 10214941, 10359607, 11703931, 12237308, 16641999, 18287528, 20427317, 33961781, 35271311, 17145710]

Intercellular roles and location: intracellular, plasma membrane, receptor, transmembrane, transmembrane predicted